slrR regulon
Bacillus subtilis subsp. subtilis str. 168, Abasy Atlas

Regulator gene: BSU34380, transcriptional regulator of autolysin genes (biofilm formation)

Repressed targets (4):
- lytF (BSU09370), peptidoglycan endopeptidase LytF: weak evidence
- lytA (BSU35640), membrane-bound protein LytA: weak evidence
- lytC (BSU35620), N-acetylmuramoyl-L-alanine amidase LytC: weak evidence
- lytB (BSU35630), amidase enhancer: weak evidence
